2-acetylphenothiazine
organism not stated, Comparative Toxicogenomics Database, MeSH C584787

2-acetylphenothiazine results in decreased activity of protein:
- NOX1 (PMID 25617244)
